cyclin-dependent kinase 20
KEGG ortholog K08817
Symbol: CDK20, CCRK
EC: 2.7.11.22

[Functional classification]
  KEGG Orthology (KO) > Brite Hierarchies > Protein families: metabolism > Protein kinases
  Enzymes > 2. Transferases > 2.7  Transferring phosphorus-containing groups > 2.7.11  Protein-serine/threonine kinases > 2.7.11.22  cyclin-dependent kinase
  Protein kinases > Serine/threonine kinases: CMGC group > CDK family

[Genes in model organisms]
  Homo sapiens (human): CDK20
  Mus musculus (house mouse): Cdk20
  Drosophila melanogaster (fruit fly): 3R:<21776138..>21777213 CG6800
  Rattus norvegicus (rat): Cdk20
  Danio rerio (zebrafish): cdk20

[References]
  Liu Y et al. p42, a novel cyclin-dependent kinase-activating kinase in mammalian cells. J Biol Chem 279:4507-14 (2004) PMID:14597612
